Reaction: S-adenosyl-L-homocysteine aminohydrolase
KEGG reaction R00193

Equation:
S-Adenosyl-L-homocysteine + H2O <=> S-Inosyl-L-homocysteine + Ammonia

Compounds:
H2O (C00001, H2O)
Ammonia (C00014, NH3)
S-Adenosyl-L-homocysteine (C00021, C14H20N6O5S)
S-Inosyl-L-homocysteine (C03431, C14H19N5O6S)

Substrate-product pairs:
S-Adenosyl-L-homocysteine / S-Inosyl-L-homocysteine (RC01168)

Pathways:
Cysteine and methionine metabolism (map00270)
Metabolic pathways (map01100)

Enzymes:
S-adenosylhomocysteine deaminase (EC 3.5.4.28)

Orthologs:
5-methylthioadenosine/S-adenosylhomocysteine deaminase (mtaD, K12960)

Cross-references:
RHEA: 20719
